Pathway figure: E1A-induced apoptosis in DNA-damaged HCT116 cells
Paper: Inactivation of p21 by E1A Leads to the Induction of Apoptosis in DNA-Damaged Cells. Debasis Chattopadhyay, et al. J Virol. 2001 Oct;75(20):9844-9856. PMC114557, F8

Caption: Model of E1A-induced apoptosis in DNA-damaged HCT116 cells. Exposure to doxorubicin results in the activation of p53 and, consequently, an increase in the levels of p21. In this cell system, the induced inhibitor (p21) antagonizes Cdk2 activity, leading to G1 arrest, and presumably functions in maintaining G2 arrest as well. Once E1A is introduced into the arrested cells, it targets p21, resulting in the restoration of Cdk2 activity. This in turn completes the phosphorylation of Rb and any other downstream targets that may be involved in promoting inappropriate entry into S phase, followed by apoptosis. The release of E2F from Rb has not been demonstrated in this system, and the model only considers its separate function in inducing cell cycle progression and not apoptosis. The model also suggests a likely but distinct role for E1A in inducing apoptosis by binding directly to Rb. The release of G2 and subsequent apoptosis as a function of E1A's direct effect on p21 in this pathway is speculative, as are the other components of the model which are indicated with question marks.
